# KRTAP5-7
Organism: Homo sapiens
Identifier: Q6L8G8
Protein name: Keratin-associated protein 5-7

Regulation collected from pathway and interaction resources:
Binding partners, no direction known: KRTAP4-2 [HuRI, IntAct; PMID 32296183]; KRTAP5-6 [HuRI, IntAct; PMID 32296183]

Intercellular roles and location: intracellular